# Macrophage: Polarization and myogenesis (part 1 of 2)
Organism: Homo sapiens
SIGNOR pathway: SIGNOR-MacroPol

Macrophages display a peculiar plasticity, being able to polarize into M1 (pro-inflammatory) and M2 (anti-inflammatory) phenotypes, depending on the environmental cues. They participate in muscle regeneration by orchestrating the healing of the injured tissue: a first wave of pro-inflammatory macrophages that promote the clearance of necrotic debris is followed by a second wave of anti-inflammatory macrophages that sustain tissue healing.

Causal relations, from stimulus to outcome:
- SMAD2 (SMAD family member 2) is a component of SMAD2/SMAD4 (complex); regulator modified by phosphorylation:Ser465;Ser467.
  Evidence (PMID 11274206; Homo sapiens): the receptor-regulated Smad, such as Smad2, forms a heterocomplex with the co-mediator Smad, Smad4
- SMAD4 (SMAD family member 4) is a component of SMAD2/SMAD4 (complex).
  Evidence (PMID 11274206; Homo sapiens): the receptor-regulated Smad, such as Smad2, forms a heterocomplex with the co-mediator Smad, Smad4
- IL13 (Interleukin-13) up-regulates the activity of IL4R by binding.
  Evidence (PMID 19880493; Homo sapiens): IL-4 and IL-13 have overlapping but distinct effects on MFs, dependent on a common IL-4R, with profound changes in the expression of a range of cellular proteins and functions broadly implicated in the regulation of inflammation and repair.
- IL13 up-regulates IL4R by binding.
  Evidence (PMID 12704343; Homo sapiens): Both il-4 and il-13 use the IL-4R Chain as a component of their receptors.
- IL4R (Interleukin-4 receptor subunit alpha) up-regulates the activity of JAK1 by phosphorylation.
  Evidence (PMID 23124025; Homo sapiens, macrophage): Although the receptor-associated tyrosine kinases Jak2 and Tyk2 are activated after the recruitment of IL-13 to its receptor (containing IL-4R and IL-13R1), IL-4 stimulates Jak1 activation.
- IL4R up-regulates the activity of JAK2 by phosphorylation.
  Evidence (PMID 18852293; Homo sapiens, macrophage): Downstream intracellular signaling from the IL-4IL-4Rc complex involves activation of the Jak1 and Jak3 kinases, phosphorylation of the Stat6 transcription factor, and activation of the insulin receptor substrate (IRS)-2 and Dok2-signaling intermediates. IL-13 initially binds to IL-13R1 with intermediate affinity, and then heterodimerizes with IL-4R. The IL-13IL-13R1IL-4R complex activates the Tyk2, Jak2, and Jak1 kinases and Stat6.
- IL4R up-regulates JAK1 (indirect).
  Evidence (PMID 7538655; Homo sapiens): We demonstrate that il4r triggering induced the tyrosine phosphorylation of jak3
- IL4R up-regulates JAK1 by binding.
  Evidence (PMID 12704343; Homo sapiens, T-lymphocyte, macrophage, monocyte, muscle, lung, smooth muscle): IL-4Rα, γc, and IL-13Rα1 all contain proline-rich box-1 regions that bind jak1, jak3, and tyk2, respectively. Il-4 uses the type ii receptor, and IL-13R1 Binds tyk2. Il-13 results in activation of jak1 and tyk2 in hematopoietic and nonhematopoietic cells.
- JAK2 (Tyrosine-protein kinase JAK2) up-regulates JAK2 by phosphorylation at Tyr868 (GSVEMCRyDPLQDNT), Tyr221 (IRAKIQDyHILTRKR), Tyr966 (QICKGMEyLGTKRYI).
  Evidence (PMID 20304997; Homo sapiens, HEK-293 cell): Tyrosines 868, 966, and 972 in the kinase domain of jak2 are autophosphorylated and required for maximal jak2 kinase activity
  Evidence (PMID 15143187; Homo sapiens, HEK-293 cell): Autophosphorylation of jak2 on tyrosines 221 and 570 regulates its activity with phosphorylation of tyrosine 221 increasing kinase activity
- JAK2 up-regulates the activity of JAK2 by phosphorylation at Tyr221 (IRAKIQDyHILTRKR), Tyr637 (KFGSLDTyLKKNKNC), Tyr1007 (VLPQDKEyYKVKEPG), Tyr201 (DQTPLAIyNSISYKT), Tyr813 (NSLFTPDyELLTEND), Tyr972 (EYLGTKRyIHRDLAT).
  Evidence (PMID 15143187; Homo sapiens, HEK-293 cell): JAK2 is autophosphorylated on tyrosines 221 and 1007. tyrosines 221 and 570 in JAK2 may serve as regulatory sites in JAK2, with phosphorylation of tyrosine 221 increasing kinase activity and phosphorylation of tyrosine 570 decreasing kinase activity
  Evidence (PMID 19364823; Homo sapiens, HEK-293 cell; 16705160:The effect of Ser523 on Jak2 function was independent of Tyr570-mediated inhibition.): Analysis of in vitro autophosphorylated jak2while cytokine receptor stimulation mediates the phosphorylation of both tyr317 and tyr637, these residues oppositely regulate jak2-dependent signaling: the mutation of tyr317 enhances jak2 function, suggesting a role for the phosphorylation of tyr317 in the inhibition of jak2. Conversely, mutation of tyr637 reduces jak2 signaling, suggesting a role for the phosphorylation of this residue in the activation of jak2.
  Evidence (PMID 9111318; in vitro): Multiple autophosphorylation sites on Jak2, including Y1007 and Y1008. Activation of Jak2 catalytic activity requires phosphorylation of Y1007 in the kinase activation loop.
  Evidence (PMID 17027227; Chlorocebus aethiops, COS-7 cell): Site of Jak2 tyrosine autophosphorylation; namely, tyrosine 201. Jak2 tyrosine residue 201 was the principal mediator of SHP-2 binding as conversion of this tyrosine residue to phenylalanine abolished this interaction
  Evidence (PMID 15121872; Homo sapiens, HEK-293 cell; 16705160:The effect of Ser523 on Jak2 function was independent of Tyr570-mediated inhibition.): Tyrosine 813 is a site of jak2 autophosphorylation critical for activation of jak2 by sh2-b betawe show that phosphorylation of tyrosine 813 is required for the sh2 domain-containing adapter protein sh2-b beta to bind jak2 and to enhance the activity of jak2 and stat5b.
  Evidence (PMID 20304997; Homo sapiens, HEK-293 cell): Tyrosines 868, 966, and 972 in the kinase domain of jak2 are autophosphorylated and required for maximal jak2 kinase activity
- JAK2 down-regulates the activity of JAK2 by phosphorylation at Tyr570 (VRREVGDyGQLHETE), Ser523 (GVSDVPTsPTLQRPT).
  Evidence (PMID 15143187; Homo sapiens, HEK-293 cell): JAK2 is autophosphorylated on tyrosines 221 and 1007. tyrosines 221 and 570 in JAK2 may serve as regulatory sites in JAK2, with phosphorylation of tyrosine 221 increasing kinase activity and phosphorylation of tyrosine 570 decreasing kinase activity
  Evidence (PMID 21841788; Homo sapiens): The jak2 jh2 domain functions as a negative regulator and is presumed to be a catalytically inactive pseudokinase, but the mechanism(s) for its inhibition of jak2 remains unknown. Here we show that jh2 is a dual-specificity protein kinase that phosphorylates two negative regulatory sites in jak2: ser523 and tyr570.
- JAK2 acts, with unknown effect, on JAK2 by phosphorylation at Tyr1007 (VLPQDKEyYKVKEPG).
  Evidence (PMID 9111318; in vitro): Within the Jak2 kinase domain, there is a region that has considerable sequence homology to the regulatory region of the insulin receptor and contains two tyrosines, Y1007 and Y1008, that are potential regulatory sites. Y1007 and Y1008 are sites of trans- or autophosphorylation in vivo and in in vitro kinase reactions. Mutation of Y1007, or both Y1007 and Y1008, to phenylalanine essentially eliminated kinase activity, whereas mutation of Y1008 to phenylalanine had no detectable effect on kinase activity
- JAK2 down-regulates JAK2 by phosphorylation at Tyr317 (TEQDLQLyCDFPNII).
  Evidence (PMID 19364823; Homo sapiens, HEK-293 cell; 16705160:the phosphorylation of Jak2 on Ser523 inhibits Jak2 activity and represents a novel mechanism for the regulation of Jak2-dependent cytokine signaling.): Analysis of in vitro autophosphorylated jak2while cytokine receptor stimulation mediates the phosphorylation of both tyr317 and tyr637, these residues oppositely regulate jak2-dependent signaling: the mutation of tyr317 enhances jak2 function, suggesting a role for the phosphorylation of tyr317 in the inhibition of jak2. Conversely, mutation of tyr637 reduces jak2 signaling, suggesting a role for the phosphorylation of this residue in the activation of jak2.
- JAK2 up-regulates STAT1 by phosphorylation at Tyr701 (DGPKGTGyIKTELIS).
  Evidence (PMID 15322115; Homo sapiens, HeLa cell): Phosphorylation at tyr701 by the janus family of tyrosine kinases (jak) leads to stat1 dimerization via its src homology 2 domains, exposure of a dimer-specific nuclear localization signal, and subsequent nuclear translocation.
  Evidence (PMID 7888666): We found that IL-5 induced two GAS-binding proteins in the nuclear extract from eosinophils. One of them was identified as STAT1 (p91).
  Evidence (PMID 21576360; Homo sapiens, skeletal muscle): When IFN-γ binds to its receptor, the receptor-associated protein tyrosine kinases Janus kinase I (JAK1) and JAK2 are activated (37). This leads to the phosphorylation of STAT1, which then dimerizes, translocates to the nucleus, and activates its target promoters, including the pIV promoter of Ciita
- JAK2 up-regulates the activity of STAT6 by phosphorylation.
  Evidence (PMID 9852261; Homo sapiens): Stat6 activation is mediated through jak1 and jak2 tyrosine kinases.
  Evidence (PMID 18852293; Homo sapiens, macrophage): Downstream intracellular signaling from the IL-4IL-4Rc complex involves activation of the Jak1 and Jak3 kinases, phosphorylation of the Stat6 transcription factor, and activation of the insulin receptor substrate (IRS)-2 and Dok2-signaling intermediates. IL-13 initially binds to IL-13R1 with intermediate affinity, and then heterodimerizes with IL-4R. The IL-13IL-13R1IL-4R complex activates the Tyk2, Jak2, and Jak1 kinases and Stat6.
- JAK2 up-regulates the activity of STAT3 by phosphorylation at Tyr705 (DPGSAAPyLKTKFIC).
  Evidence (PMID 9575217; Homo sapiens, Hep-G2 cell): Activation of wild type stat3: il-6 treatment causes stat3 recruitment to receptor tyrosine phosphopeptides (gp130) where it is phosphorylated on tyrosine 705 (y) by jak kinase
  Evidence (PMID 9575217; Homo sapiens, Hep-G2 cell): Inactive cytoplasmic STATs are recruited to the activated receptor by docking of the STAT SH2 domain to selected receptor tyrosine phosphopeptides, where they are in turn phosphorylated on a single tyrosine by Jak kinases. Has been identified tyrosine 705 of Stat3 as the likely site of phosphorylation by Jak kinases during signal transduction.
- JAK1 (Tyrosine-protein kinase JAK1) up-regulates the activity of STAT1 by phosphorylation at Tyr701 (DGPKGTGyIKTELIS).
  Evidence (PMID 9020188; Homo sapiens, HEK-293 cell): The stat1 and stat2 proteins are present in the cytoplasm of untreated cells;upon stimulation with ifn-g they become rapidly activated by tyrosine phosphorylation at a single site catalyzed by receptor associated jak (janus) kinases.
  Evidence (PMID 11823427; Homo sapiens, HeLa cell): The central event in cytokine_dependent transcriptional regulation is phosphorylation of STATs on a single tyrosine residue at their C_terminus (Darnell, 1997b). The reaction is catalyzed by cytokine receptor_associated tyrosine kinases of the Janus type (Jak) at the cell membrane and triggers the homo_ and heterodimerization of STAT molecules via reciprocal phosphotyrosine SH2 domain interactions
  Evidence (PMID 7657660; in vitro): Stat1 was phosphorylated at tyr 701 in jak immune complex kinase reaction. The stat1 and stat2 proteins are present in the cytoplasm of untreated cells;upon stimulation with ifn-g, They become rapidly activated by tyrosine phosphorylation at a single site catalyzed by receptor associated jak (janus) kinases.
- JAK1 up-regulates the activity of STAT3 by phosphorylation at Tyr705 (DPGSAAPyLKTKFIC).
  Evidence (PMID 19723038; Homo sapiens): The activation of stat-3 is regulated by phosphorylation of tyrosine 705 by receptor and nonreceptor protein tyrosine kinases. These include epidermal growth factor receptor (egfr) kinase, src, janus-activated kinases (jak), and extracellular signal-regulated kinase (erk).
  Evidence (PMID 26260587; Mus musculus): IL10R2 recruits cytoplasmic protein Jak1 followed by phosphorylation of tyrosine at position 705 in the STAT3 (705Y-STAT3) molecule. Phosphorylated STAT3 forms a homodimer, which is then translocated to the nucleus to facilitate transcriptional regulation of target genes.
- JAK1 up-regulates the activity of STAT6 by phosphorylation.
  Evidence (PMID 23124025; Homo sapiens, macrophage): IL-4-stimulated Stat6 activation is mediated by Jak1 whereas Tyk2 is required for Stat6 activation in IL-13-treated monocytes
  Evidence (PMID 9852261; Homo sapiens): Stat6 activation is mediated through jak1 and jak2 tyrosine kinases
- JAK1 up-regulates the activity of STAT3 by binding.
  Evidence (PMID 24710148; Homo sapiens): The binding of lif to the lifr induces its heterodimerization with gp130. The formation of this complex results in the activation of the receptor-associated janus kinases (jaks), in the phosphorylation of receptor docking sites, and finally in the recruitment of src homology-2 (sh2) domain containing proteins such as stat3 (signal transducer and activator of transcription 3).
- JAK1 up-regulates STAT1 by phosphorylation.
  Evidence (PMID 21576360; Homo sapiens): When IFN-γ binds to its receptor, the receptor-associated protein tyrosine kinases Janus kinase I (JAK1) and JAK2 are activated (37). This leads to the phosphorylation of STAT1, which then dimerizes, translocates to the nucleus, and activates its target promoters, including the pIV promoter of Ciita
- JAK1 up-regulates the activity of IL10RA by phosphorylation at Tyr496 (PPALAKGyLKQDPLE), Tyr446 (AAVAFQGyLRQTRCA).
  Evidence (PMID 10433356): Binding of IL-10 to the extracellular domain of IL-10R1 activates phosphorylation of the receptor-associated Janus tyrosine kinases, JAK1 and Tyk2. These kinases then phosphorylate specific tyrosine residues (Y446 and Y496) on the intracellular domain of the IL-10R1 chain. Once phosphorylated, these tyrosine residues (and their flanking peptide sequences) serve as temporary docking sites for the latent transcription factor, STAT3 (signal transducer and activator of transcription-3).
- JAK1 up-regulates the activity of RIPK1 by phosphorylation at Tyr384 (KLQDEANyHLYGSRM).
  Evidence (PMID 36329033; Homo sapiens): In addition , our results suggest JAK1 could be recruited to TNF-RSC to modulate RIPK1 activity . In this study, we show that non-receptor tyrosine kinases JAK1 and SRC could phosphorylate RIPK1 on tyrosine 384 (Y384) in human RIPK1 (Y383 in mouse RIPK1), and serve as essential regulators of RIPK1 in the TNFR1 signaling pathway.
- STAT3 (Signal transducer and activator of transcription 3) increases the expression of STAT1 by transcriptional regulation.
  Evidence (PMID 22693070; Homo sapiens, breast cancer cell line): In summary, we report in this study that STAT1 expression is upregulated by nuclear EGFR, EGFRvIII and HER2, and that STAT3 synergizes with the three receptors to further enhance STAT1 expression. These novel findings establish a novel link between the mitogenic ErbB signaling pathway and the inflammatory pathway mediated by STAT1. The oncogenic transcription factor STAT3 binds to the STAT1 promoter and synergizes with nuclear EGFR to significantly enhance STAT1 gene expression.
- STAT3 up-regulates M2_polarization (phenotype) (indirect).
  Evidence (PMID 10347215; Homo sapiens): The data presented this far show that the JAK-STAT signaling pathway and specifically Stat3 and Jak1 are required for induction of IL-10-dependent anti-inflammatory and developmental responses in macrophages.
- STAT3 increases the expression of SOCS3 by transcriptional regulation.
  Evidence (PMID 12565872; Homo sapiens): We also found that the wild type SOCS-3 promoter construct has significantly greater activity in non-small-cell lung cancer cell lines than in normal cells in accordance with STAT3 disregulation in these cells
  Evidence (PMID 11159537; Homo sapiens): STAT3-mediated constitutive expression of SOCS-3 in cutaneous T-cell lymphoma.
- STAT3 up-regulates IL10 by transcriptional regulation (indirect).
  Evidence (PMID 28713870; Homo sapiens): These data argue that, in TH2 cells, STAT3 is required for T cell IL-10 production, which in turn reinforces its own expression
  Evidence (PMID 22378047; Homo sapiens): IL-10 activates STAT3-mediated expression of genes (Il10, Tgfb1, Mrc1) associated with an M2-like phenotype
- STAT3 up-regulates TGFB1 by transcriptional regulation (indirect).
  Evidence (PMID 22378047; Homo sapiens, macrophage): IL-10 activates STAT3-mediated expression of genes (Il10, Tgfb1, Mrc1) associated with an M2-like phenotype
- STAT1 (Signal transducer and activator of transcription 1-alpha/beta) up-regulates the activity of STAT1 by binding.
  Evidence (PMID 19041276; Homo sapiens): Each STAT1 monomer becomes tyrosine phosphorylated at tyrosine 701 by the JAKs, dissociates from the receptor to form a STAT1-STAT1 homodimer which translocates to the nucleus
- STAT1 increases the expression of SOCS3 by transcriptional regulation.
  Evidence (PMID 19643666; Homo sapiens): Expression of SOCS1 and SOCS3 is regulated primarily by activation of STAT1 and STAT3, respectively, although their expression can be mediated through other signaling cascades, including the mitogen activated protein kinase (MAPK) and nuclear factor-kappa B (NF-kappaB) pathways.
- STAT1 increases the expression of SOCS1 by transcriptional regulation (indirect).
  Evidence (PMID 19482358; Homo sapiens): Socs1 expression is induced in the human keratinocytes HaCaT cell line through sequential activation of STAT1 and IRF-1
- STAT1 down-regulates NfKb-p65/p50 (complex) by binding.
  Evidence (PMID 16481475; Homo sapiens): Acetylated stat1 is able to interact with nf-kappab p65. As a consequence, p65 dna binding, nuclear localization, and expression of anti-apoptotic nf-kappab target genes decrease.
- STAT1 up-regulates M1_polarization (phenotype) (indirect).
  Evidence (PMID 19029990; Homo sapiens): STAT1 binds as a homodimer to cis elements known as gammaactivated sequences in the promoters of the genes encoding NOS2, the MHC class II transactivator (CIITA) and IL-12, among others.
- STAT6 (Signal transducer and activator of transcription 6) down-regulates the activity of STAT1 by binding.
  Evidence (PMID 10982806; Homo sapiens, macrophage): STAT6 mediates suppression of STAT1 and NF-kB-dependent transcription by distinct mechanisms. Both processes are dependent upon the STAT6 transactivation domain and may involve sequestration of necessary but different transcriptional coactivator proteins. These two suppressive mechanisms are controlled differentially by the nature of the STAT6 DNA-binding site
- STAT6 down-regulates the activity of PPARG (indirect).
  Evidence (PMID 24948596; Mus musculus): IL-4 was shown to inhibit lipid accumulation in adipose tissue by a mechanism that includes activation of Stat6, which suppresses PPARα transcriptional activity
- STAT6 increases the expression of SOCS1 by transcriptional regulation.
  Evidence (PMID 17093501; Homo sapiens): We found that IL-4, like IFN-gamma, induces rapid de novo expression of SOCS-1 in primary macrophages. Induction of SOCS-1 gene expression by IL-4 is STAT6-dependent.
- STAT6 up-regulates M2_polarization (phenotype) (indirect).
  Evidence (PMID 22025054; Homo sapiens): IL-4R signals through a JAKSTAT6 pathway, and many of the genes associated with mouse M2 macrophages are regulated by STAT6, including arginase 1 (Arg1), macrophage mannose receptor 1 (Mrc1; also known as Cd206), resistin-like-? (Retnla; also known as Fizz1) and chitinase 3-like 3 (Chi3l3; also known as Ym1).
- STAT6 increases the expression of PPARG by transcriptional regulation (indirect).
  Evidence (PMID 20508200; Homo sapiens, macrophage): Phosphorylated STAT6 dimerizes and translocates to the nucleus where it induces the expression of its target genes, including markers (Arg1, Chi3l3, Mrc1, Mgl1, and Retnla) and regulators (Pparalpha, Ppargamma and PGC-1?) of alternative activation.
- STAT6 down-regulates the activity of NfKb-p65/p50 (complex) by binding.
  Evidence (PMID 10982806; Homo sapiens, macrophage): STAT6 mediates suppression of STAT1 and NF-kB-dependent transcription by distinct mechanisms. Both processes are dependent upon the STAT6 transactivation domain and may involve sequestration of necessary but different transcriptional coactivator proteins. These two suppressive mechanisms are controlled differentially by the nature of the STAT6 DNA-binding site
- RIPK1 (Receptor-interacting serine/threonine-protein kinase 1) up-regulates the activity of RIPK1 by phosphorylation at Ser161 (IADLGLAsFKMWSKL), Ser20 (KSSDFLEsAELDSGG), Ser14 (LNVIKMKsSDFLESA), Ser15 (NVIKMKSsDFLESAE), Ser166 (LASFKMWsKLNNEEH).
  Evidence (PMID 18408713; in vitro): These data suggest that Ser14/15, Ser20, Ser161 and Ser166 represent autophosphorylation sites in vitro, detected in the RIP1 kinase assay (Fig. 1)
- RIPK1 up-regulates the activity of IKK-complex (complex) by binding.
  Evidence (PMID 10795740; Mus musculus, fibroblast): We found that TNF-R1-mediated IKK activation requires both RIP and TRAF2 proteins. Although TRAF2 or RIP can be independently recruited to the TNF-R1 complex, neither one of them alone is capable of transducing the TNF signal that leads to IKK activation
- IL10RA (Interleukin-10 receptor subunit alpha) up-regulates the activity of JAK1 by binding.
  Evidence (PMID 10347215; Homo sapiens, macrophage, B-lymphocyte): Specifically, il-10 effects the activation of jak1 (associated with the il-10 receptor alpha Chain) and tyk2 (associated with the il-10 receptor beta Chain) and induces the activation of stat1, stat3, and, in some cells, stat5.
- IL10RA up-regulates the activity of JAK2 by phosphorylation.
  Evidence (PMID 26260587; Homo sapiens, macrophage): IL10R2 recruits cytoplasmic protein Jak1 followed by phosphorylation of tyrosine at position 705 in the STAT3 (705Y-STAT3) molecule. Phosphorylated STAT3 forms a homodimer, which is then translocated to the nucleus to facilitate transcriptional regulation of target genes.
- IL10RA up-regulates the activity of JAK1.
  Evidence (PMID 26260587; Homo sapiens, macrophage): IL10R2 recruits cytoplasmic protein Jak1 followed by phosphorylation of tyrosine at position 705 in the STAT3 (705Y-STAT3) molecule. Phosphorylated STAT3 forms a homodimer, which is then translocated to the nucleus to facilitate transcriptional regulation of target genes.
- SOCS3 (Suppressor of cytokine signaling 3) down-regulates the activity of JAK2 by binding.
  Evidence (PMID 24600449; Homo sapiens): The ability of SOCS3 to simultaneously bind to JAK and to the cytokine receptor explains the specificity of the suppression. SOCS3 binds JAK and gp130 receptor simultaneously, using two opposing surfaces: while the phosphotyrosine-binding groove on the SOCS3 SH2 domain is occupied by the gp130 receptor, a subdomain in the SH2 domain of SOCS3 is also required for inhibition of JAK, binding in a phospho-independent manner to a non-canonical surface of JAK2 (58, 59). The KIR of SOCS3 occludes the substrate-binding groove on JAK2.
- SOCS3 down-regulates the activity of JAK1 by binding.
  Evidence (PMID 23454976; Homo sapiens): SOCS3 binds specific receptor-JAK complexes to control cytokine signaling by direct kinase inhibition
- SOCS3 down-regulates the activity of STAT3 (indirect).
  Evidence (PMID 24600449; Homo sapiens): A main role of SOCS3 results from its binding to both the JAK kinase and the cytokine receptor, which results in the inhibition of STAT3 activation.
- SOCS3 down-regulates STAT3 (indirect).
  Evidence (PMID 21628332; Homo sapiens, macrophage): SOCS3 attenuates IL-6-induced STAT3 anti-inflammatory effects, as well as IL-4-induced insulin receptor substrate-2/PI3K-mediated gene expression.
- SOCS3 down-regulates NfKb-p65/p50 (complex) (indirect).
  Evidence (PMID 16543409; Homo sapiens): Suppressor of cytokine signaling (SOCS)-3 was shown to inhibit IL-1-induced transcription and activation of NFkappaB and the MAPKs JNK and p38, but the mechanism is unknown
- SOCS3 down-regulates the activity of IL6ST by binding.
  Evidence (PMID 19620279; Homo sapiens, muscle, skeletal muscle): We now show that SOCS1, SOCS3, and PIAS1 promote myogenic differentiation by specifically inhibiting the LIF-induced JAK1/STAT1/STAT3 pathway via distinct targets; whereas SOCS1 and SOCS3 selectively bind and inhibit JAK1 and gp130, respectively, PIAS1 targets mainly the activated STAT1 and prevents its binding to DNA.
  Evidence (PMID 23454976; Homo sapiens): SOCS3 binds specific receptor-JAK complexes to control cytokine signaling by direct kinase inhibition. The inhibitory protein SOCS3 plays a key part in the immune and hematopoietic systems by regulating signaling induced by specific cytokines. SOCS3 functions by inhibiting the catalytic activity of Janus kinases (JAKs) that initiate signaling within the cell.
- SOCS1 (Suppressor of cytokine signaling 1) down-regulates JAK1 by binding.
  Evidence (PMID 23663276; Homo sapiens): Socs1 and socs3 target jak1 and gp130, respectively, near the plasma membrane to prevent cytoplasmic stats from being activated, whereas pias1 principally targets activated stat1 in the cell nucleus and prevents it from binding to dna.
  Evidence (PMID 11133764; Homo sapiens): Jab/socs1/ssi-1 is an il-2 induced inhibitor of il-2 signaling that functions by inhibiting jak kinase activity
- SOCS1 destabilizes JAK2 by ubiquitination.
  Evidence (PMID 14522994; Homo sapiens): Shp-2 regulates socs-1-mediated janus kinase-2 ubiquitination/degradation downstream of the prolactin receptor
- SOCS1 represses the expression of STAT1 by transcriptional regulation (indirect).
  Evidence (PMID 16628196; Homo sapiens): SOCS1, which is another inducible gene, not only blocks STAT1 activation but also inhibits STAT1-dependent TLR3, IRF-7, and MIP-1α.
- SOCS1 down-regulates IRAK1 by binding.
  Evidence (PMID 12433373; Homo sapiens): Coimmunoprecipitation analyses demonstrated association of socs-1 with irak...This Finding suggests that socs-1 might suppress myd88-dependent signal pathways at least by binding to irak
- TGFB1 (Transforming growth factor beta-1 proprotein) up-regulates the activity of TGFB1 by binding.
  Evidence (PMID 16885528; Homo sapiens): The active form of TGF-beta is a dimer stabilized by hydrophobic interactions and usually further strengthened by an intersubunit disulfide bridge.
- TGFB1 up-regulates NfKb-p65/p50 (complex) (indirect).
  Evidence (PMID 18586026; Homo sapiens): These data show that tgf-beta-induced nf-kappab activation is through tak1/mek-mediated aktactivation, which is essential for tgf-beta to support of osteoclast survival
- TGFB1 up-regulates TGFBR1 by binding.
  Evidence (PMID 26194464; Homo sapiens): TGF-b ligands bind to TGF-b type II receptor (TbRII), which transphosphorylates and activates TGF-b type I receptor (TbRI).
- TGFB1 up-regulates the activity of TGFBR1 by binding.
  Evidence (PMID 22326956; Homo sapiens): TGF-beta signaling mediates a wide range of biological activities in development and disease. TGF-beta ligands signal through heterodimeric type I and type II receptors (TGF-beta receptor type I [TbetaRI, also known as ALK5 and TGFBR1] and TbetaRII) that are members of the serine/threonine kinase family.
  Evidence (PMID 22703233; Homo sapiens): TGFbeta signals are transmitted via a cell surface receptor complex consisting of the TGFbeta type I receptor (TbetaRI) and TGFbeta type II receptor (TbetaRII). To initiate signal transduction, TGFbeta binds to TbetaRII, which in turn recruits TbetaRI, leading to the formation of a tetrameric receptor complex.
  Evidence (PMID 22326956; Homo sapiens): In Tgfbr2fl/fl control MEPM cells, radioactive TGF-β2 ligands (12.5 kDa) bind to TβRI (53 kDa), TβRII (70 kDa), and TβRIII (100–200 kDa, highly glycosylated molecule) and form the ligand-receptor complexes of TβRI::TGF-β2 (65.5 kDa), TβRII::TGF-β2 (82.5 kDa), and TβRIII::TGF-β2 (112.5–212.5 kDa)
- IL10 (Interleukin-10) up-regulates IL10RA by binding.
  Evidence (PMID 10347215; Homo sapiens, macrophage, B-lymphocyte): Functionally active il-10 receptors are composed of two distinct subunits. The il-10 receptor ? Chain is a 110-kda polypeptide that plays the dominant role in mediating high affinity ligand binding and signal transduction. The il-10 receptor ? Subunit (also known as crf2_4) is predicted to be a 40-kda polypeptide that is largely required only for signaling

Genes: CHUK, IKBKB, IKBKG, IL10, IL10RA, IL13, IL1B, IL1R1, IL4, IL4R, IL6, IL6R, IL6ST, IRAK1, JAK1, JAK2, NFKB1, PPARG, RELA, RIPK1, SMAD2, SMAD3, SMAD4, SOCS1, SOCS3, STAT1, STAT3, STAT6, TGFB1, TGFBR1, TNF, TNFRSF1A, TRADD